MNXR175646: inositol-polyphosphate 3-phosphatase

Reaction: L-1-phosphatidyl-inositols + phosphate = CPD-177 + H2O
Mass and charge balanced.
Compounds:
- L-1-phosphatidyl-inositols (MNXM1105988; seedM:cpd27343), C11H16O13P*2, charge -1, SMILES [*]C(=O)OC[C@H](COP(=O)([O-])O[C@@H]1[C@H](O)[C@H](O)[C@@H](O)[C@H](O)[C@H]1O)OC([*])=O
- phosphate (MNXM9; chebi:43474), HO4P, charge -2, SMILES [H]OP(=O)([O-])[O-]
- CPD-177 (MNXM507025; seedM:cpd24354), C11H15O16P2*2, charge -3, SMILES [*]C(=O)OC[C@H](COP(=O)([O-])O[C@@H]1[C@H](O)[C@H](OP(=O)([O-])[O-])[C@@H](O)[C@H](O)[C@H]1O)OC([*])=O
- H2O (WATER; mnx:WATER), H2O, charge 0, SMILES [H]O[H]
EC numbers: 3.1.3.64 (phosphatidylinositol-3-phosphatase)

The same reaction in each source database:
- ModelSEED rxn20577 (inositol-polyphosphate 3-phosphatase; 1-phosphatidyl-1D-myo-inositol-3-phosphate 3-phosphohydrolase; D-myo-inositol-1,3-bisphosphate 3-phosphohydrolase; PHOSPHATIDYLINOSITOL-3-PHOSPHATASE-RXN.c; inositol 1,3-bisphosphate phosphatase; inositol-1,3-bisphosphate 3-phosphatase; phosphatidyl-3-phosphate 3-phosphohydrolase; phosphatidylinositol-3-phosphatase): H2O + CPD-177 = Phosphate + L-1-phosphatidyl-inositols
- ModelSEED rxn20578 (inositol-polyphosphate 3-phosphatase; 1-phosphatidyl-1D-myo-inositol-3-phosphate 3-phosphohydrolase; D-myo-inositol-1,3-bisphosphate 3-phosphohydrolase; PHOSPHATIDYLINOSITOL-3-PHOSPHATASE-RXN.g; inositol 1,3-bisphosphate phosphatase; inositol-1,3-bisphosphate 3-phosphatase; phosphatidyl-3-phosphate 3-phosphohydrolase; phosphatidylinositol-3-phosphatase): H2O + CPD-177 = Phosphate + L-1-phosphatidyl-inositols
- ModelSEED rxn20579 (inositol-polyphosphate 3-phosphatase; 1-phosphatidyl-1D-myo-inositol-3-phosphate 3-phosphohydrolase; D-myo-inositol-1,3-bisphosphate 3-phosphohydrolase; PHOSPHATIDYLINOSITOL-3-PHOSPHATASE-RXN.r; inositol 1,3-bisphosphate phosphatase; inositol-1,3-bisphosphate 3-phosphatase; phosphatidyl-3-phosphate 3-phosphohydrolase; phosphatidylinositol-3-phosphatase): H2O + CPD-177 = Phosphate + L-1-phosphatidyl-inositols
